CPAcP interaction with HER-2 and PI3K/Akt pathway in regulating prostate cell homeostasis
Cellular prostatic acid phosphatase, a PTEN-functional homologue in prostate epithelia, functions as a prostate-specific tumor suppressor. Sakthivel Muniyan, et al. Biochim Biophys Acta. ;1846(1):88-98. PMC4140952, F1

A schematic representation of cPAcP interaction with HER-2 and PI3K/Akt pathway in regulating prostate cell homeostasis. cPAcP loss of expression induces carcinogenesis and subsequently prostate cancer (PCa) cell proliferation and progression. Initiation of PCa is accompanied by an early decrease of cPAcP expression in prostate cells resulting in hyperphosphorylation of HER-2 on tyrosine residues including Y1221/2 and Y1248. In addition to the activation of HER-2/MAPK pathway, loss of cPAcP activity can lead to the accumulation of PIP3 and subsequent Akt activation, which results in PCa progression and survival. Akt activation can phosphorylate S6K and GSK3 and leads to prostate cell proliferation. Activated Akt may phosphorylate and sequester FKHR and BAD in cytoplasm which results in survival of PCa cells. In addition, Akt may also phosphorylate AR and ERK which results in inducing PCa cell proliferation. Abbreviations: Akt, v-akt murine thymoma viral oncogene homolog; AR, androgen receptor; BAD, Bcl-2-associated death promoter protein; cPAcP, cellular prostatic acid phosphatase; ERK, extracellular signal-regulated kinases; FKHR, forkhead in rhabdomyosarcoma (also designated FOXO1); GSK3, glycogen synthase kinase 3; HER-2, human epidermal growth factor receptor-2 (also designated ErbB-2/neu); PDK-1, phosphoinositide-dependent kinase 1; PIP2, phosphatidylinositol 4,5-bisphosphate; PIP3, phosphatidylinositol 3,4,5-trisphosphate; S6K, ribosomal S6 kinase (a family member of serine/threonine kinases).

Text mining of the figure suggests these Homo sapiens genes: PDK1, AR, BAD
